13 reactions in ModelSEED biochemistry, ordered through shared intermediates.

1. ENTF-RXN.c (rxn00418): ATP + L-Serine + H+ <=> PPi + (L-Seryl)adenylate. EC 2.7.7.-
2. unnamed reaction (rxn45087): (L-Seryl)adenylate + ACP <=> AMP + H+ + Seryl-EntF
3. unnamed reaction (rxn42265): 2,3-dihydroxybenzoate-VibB + Seryl-EntF <=> H+ + ACP
4. ENTDB-RXN.c (rxn19670): CoA + APO-ENTB + Apo-Aryl-Carrier-Proteins <=> Adenosine 3-5-bisphosphate + ENTB-CPLX + Holo-Aryl-Carrier-Proteins
5. unnamed reaction (rxn40782): CoA + Myosin light chain <=> Adenosine 3-5-bisphosphate + H+ + ACP. EC 2.7.8.7
6. unnamed reaction (rxn43784): 3 DHB-Seryl-EntF <=> Enterobactin + 3 ACP
7. unnamed reaction (rxn45134): (nothing) => Chorismate. EC 5.4.4.2
8. chorismate hydroxymutase (rxn01258): Chorismate <=> Isochorismate. EC 5.4.4.2, 5.4.99.6; dG'0 0.2 +/- 0.1 kcal/mol (openTECR)
9. Isochorismate pyruvate-hydrolase (rxn02177): H2O + Isochorismate => Pyruvate + 2,3-Dihydroxy-2,3-dihydrobenzoate. EC 3.3.2.1; dG'0 -10.5 +/- 0.7 kcal/mol (eQuilibrator)
10. 2,3-dihydro-2,3-dihydroxybenzoate:NAD+ oxidoreductase (rxn01094): NAD + 2,3-Dihydroxy-2,3-dihydrobenzoate => NADH + H+ + 2,3-Dihydroxybenzoate. EC 1.3.1.28
11. ATP:2,3-dihydroxybenzoate adenylyltransferase (rxn01093): ATP + H+ + 2,3-Dihydroxybenzoate <=> PPi + (2,3-Dihydroxybenzoyl)adenylate. EC 2.7.7.58
12. ENTG-RXN.c (rxn08420): 3 (2,3-Dihydroxybenzoyl)adenylate + 3 L-seryl-AMP <=> 6 AMP + 12 H+ + Enterobactin
13. unnamed reaction (rxn45500): (2,3-Dihydroxybenzoyl)adenylate + ACP <=> AMP + 2 H+ + 2,3-dihydroxybenzoate-VibB

These steps belong to the MetaCyc pathway enterobactin biosynthesis.
Classes: Siderophore Biosynthesis; Secondary Metabolite Biosynthesis
Contained in: superpathway of chorismate metabolism
Contains: 2,3-dihydroxybenzoate biosynthesis